An enzyme

[Reaction]
- (1) L-tryptophan + FADH2 + chloride + O2 + H+ = 6-chloro-L-tryptophan + FAD + 2 H2O
- (2) D-tryptophan + FADH2 + chloride + O2 + H+ = 6-chloro-D-tryptophan + FAD + 2 H2O

[Reactions in KEGG]
- L-Tryptophan + FADH2 + Cl- + Oxygen + H+ <=> 6-Chloro-L-tryptophan + FAD + 2 H2O (R12032)
- D-Tryptophan + FADH2 + Cl- + Oxygen + H+ <=> 6-Chloro-D-tryptophan + FAD + 2 H2O (R12033)

[Substrates]
- L-tryptophan; FADH2; chloride; O2; H+; D-tryptophan

[Products]
- 6-chloro-L-tryptophan; FAD; H2O; 6-chloro-D-tryptophan

This enzyme is tryptophan 6-halogenase.
EC 1.14.19.59
Class: Oxidoreductases > Acting on paired donors, with incorporation or reduction of molecular oxygen > With oxidation of a pair of donors resulting in the reduction of O2 to two molecules of water
Systematic name: L-tryptophan:FADH2 oxidoreductase (6-halogenating)
Also called: sttH (gene name); thdH (gene name)

[Comment]
- The enzyme is a flavin-dependent halogenase that has been described from several bacterial species. It utilizes molecular oxygen to oxidize the FADH2 cofactor, giving C4a-hydroperoxyflavin, which then reacts with chloride to produce a hypochlorite ion. The latter reacts with an active site lysine to generate a chloramine, which chlorinates the substrate. cf. EC 1.14.19.58, tryptophan 5-halogenase, and EC 1.14.19.9, tryptophan 7-halogenase.

[Orthologs]
- tryptophan 6-halogenase (sttH, K22694)

[History]
- EC 1.14.19.59 created 2018

[References]
- Zeng J and Zhan J. Characterization of a tryptophan 6-halogenase from Streptomyces toxytricini. Biotechnol Lett 33:1607-13 (2011) PMID:21424165
- Milbredt D et al. A tryptophan 6-halogenase and an amidotransferase are involved in thienodolin biosynthesis. Chembiochem 15:1011-20 (2014) PMID:24692213
- Shepherd SA et al. A Structure-Guided Switch in the Regioselectivity of a Tryptophan Halogenase. Chembiochem 17:821-4 (2016) PMID:26840773
